Model Exported from COBRA Toolbox (BioModels MODEL2408040004): D-Alanine metabolism
Organism: an unnamed organism
2 reactions and 2 genes.

- L-Alanine ⇌ D-Alanine in the cytoplasm. ASPALA4 (EC 5.1.1.1), encoded by COBRAProtein148.
- Adenosine 5'-triphosphate + 2 D-Alanine → Adenosine 5'-diphosphate + Orthophosphate + D-Alanyl-D-Alanine in the cytoplasm. ASPALA5 (EC 6.3.2.4), encoded by COBRAProtein149.

Genes: COBRAProtein148, COBRAProtein149